Curated chemical-gene interactions, Comparative Toxicogenomics Database
Organism: Rattus norvegicus

Effects on cell and tissue processes:
- [1,2-bis(2,4,6-tribromophenoxy)ethane affects cellular metabolic process] which results in increased abundance of the compound, in Serum (PMID 38969211)
- [Sodium Fluoride affects metabolic process] which results in decreased abundance of the compound, in Serum (PMID 34089294)

Compound: phthalic anhydride (MeSH C043103)
